Pathway figure: Biosynthetic pathway for accessing flavanones and various flavonoids
Paper: Direct α-Arylation/Heteroarylation of 2-Trifluoroboratochromanones via Photoredox/Nickel Dual Catalysis. Jennifer K. Matsui, et al. Org Lett. 2017 Feb 3;19(3):436-439. PMC5295361, F1
